Organism: Homo sapiens

Complexes listed under this subunit:
1. HT_DM_Cluster184: [this subunit], NR1H2, ZBTB16, GTSF1, GTSF1L [Compleat; PMID 22036573]
2. [this subunit] x2 [PDB; PDB:5h7g, PDB:6cq1, PDB:3lbz, PDB:6tbt, PDB:6xmx, PDB:7t0u, PDB:7lwg, PDB:3e4u]

Subunit: BCL6